IGF1R (insulin-like growth factor 1 receptor)
Signalling relations curated in SPIKE. Organism: Homo sapiens.

- Upstream: IGF1 activates (+) IGF1R by physical interaction [Kjeldsen 1991, PMID 1852007]
- Upstream: IGF2 activates (+) IGF1R by physical interaction [Harris 2011, PMID 20980691]
- Upstream: KL inhibits (-) IGF1R by dephosphorylation [Russell 2007, PMID 17684529]
- Upstream: MIR99A inhibits (-) IGF1R. Luciferase activity assay [Doghman 2010, PMID 20484036]
- Upstream: MIR100 inhibits (-) IGF1R. Luciferase activity assay [Doghman 2010, PMID 20484036]
- Upstream: MIR145 inhibits (-) IGF1R. Western blot [La Rocca 2009, PMID 19502786]
- Upstream: MIR182 inhibits (-) IGF1R. Western blot [La Rocca 2009, PMID 19502786]
- Downstream: IGF1R activates (+) PI3K by physical interaction, acting on PI3K - p85 [Demicco 2011, PMID 22020193]
- Downstream: IGF1R inhibits (-) CTNNB1. Extracted automatically from Kegg XML filespath:hsa04520
- Interacts with: PTPN1 [PMID 8999839]; GIGYF1 (IP) [PMID 16713569]; IRS2 (Y2H) [PMID 8662806]; IGF1R [PMID 17586502]; IGF1R [PMID 17586502]; CRK (Y2H) [PMID 17145710]; YWHAB (Y2H) [PMID 17145710]; YWHAG (Y2H) [PMID 15324660, 17145710, 17353931]; YWHAE [PMID 9111084]; ARHGEF12 [PMID 11724822]; SHC1 (Y2H) [PMID 17145710]; GRB10 (Y2H) [PMID 9506989]